difenacoum
Rattus norvegicus, Comparative Toxicogenomics Database, MeSH C012903

Interactions in context:
- VKORC1 protein mutant form results in decreased susceptibility to difenacoum (PMID 29155484)
- VKORC1 protein polymorphism results in decreased susceptibility to difenacoum (PMID 27117082)
